# Lysophospholipid acyltransferase 1 (gene MBOAT1, UniProt Q6ZNC8, HMDBP11813, locus 6p22.3); also called LPLAT 1, 1-acylglycerophosphoserine O-acyltransferase, Lysophosphatidylserine acyltransferase, Membrane-bound O-acyltransferase domain-containing protein 1, LPSAT, Lyso-PS acyltransferase, O-acyltransferase domain-containing protein 1

Organism: Homo sapiens
EC: 2.3.1.-, 2.3.1.23, 2.3.1.n7, 2.3.1.n6
Specific function: Acyltransferase which mediates the conversion of lysophosphatidylserine (1-acyl-2-hydroxy-sn-glycero-3-phospho-L-serine or LPS) into phosphatidylserine (1,2-diacyl-sn-glycero-3-phospho-L-serine or PS) (LPSAT activity). Prefers oleoyl-CoA as the acyl donor. Lysophospholipid acyltransferases (LPLATs) catalyze the reacylation step of the phospholipid remodeling pathway also known as the Lands cycle.

## Reactions
Acyl-CoA+1-acyl-sn-glycero-3-phosphatidylserine = Coenzyme A+1,2-diacyl-sn-glycero-3-phosphatidylserine (experimental data)

## Associated metabolites
Coenzyme A; Lysophosphatidylcholine

## Pathways
Glycerolipid metabolism (map00561); Glycerophospholipid metabolism (map00564); phospholipid metabolism

## Gene Ontology
Biological process: phosphatidylserine acyl-chain remodeling; phosphatidylethanolamine acyl-chain remodeling; glycerophospholipid biosynthetic process
Cellular component: integral to membrane; endoplasmic reticulum membrane
Molecular function: transferase activity, transferring acyl groups other than amino-acyl groups